Type: synthetic organic, approved drug

Targets:
M1 receptor [CHRM1] (antagonist, non-selective; pIC50 10.1-10.2; human; PMID 19653626, 21036042)
M2 receptor [CHRM2] (antagonist, non-selective; pIC50 10.1; human; PMID 19653626, 21036042)
M3 receptor [CHRM3] (antagonist, non-selective; pKi 10.1-10.2; human; PMID 19653626, 21036042)
M4 receptor [CHRM4] (antagonist, non-selective; pKi 10.0; human; PMID 21036042)
M5 receptor [CHRM5] (antagonist, non-selective; pKi 9.9; human; PMID 21036042)

Ligand: aclidinium